Fatty acid biosynthesis
Organism: Drosophila melanogaster. WikiPathways WP568.
Classified as: fatty acid biosynthetic pathway

The production of fatty acids from acetyl-CoA and NADPH through the use of enzymes known as fatty acid synthases is referred to as fatty acid synthesis. This biological process occurs within the cytoplasm of cells. The majority of acetyl-CoA that is transformed into fatty acids originates from carbohydrates through the glycolytic pathway.

Interactions:
- Pyruvate leads to Oxaloacetate (modified by CG1516 (PCB))
- Citrate leads to Acetyl-CoA (modified by ATPCL)
- Acetyl-CoA leads to Acetyl-ACP (modified by CG3523 (FASN1))
- Acetyl-CoA leads to Malonyl-CoA (modified by (ACACB, CG11198 (ACC)))
- Acetyl-ACP leads to Acetyl-synthase (modified by CG3523 (FASN1))
- Acetyl-synthase leads to Acetoacetyl-ACP (modified by CG3523 (FASN1))
- Acetoacetyl-ACP leads to beta-hydroxybutyryl (modified by CG3523 (FASN1))
- beta-hydroxybutyryl leads to Crotonoyl-ACP (modified by CG3523 (FASN1))
- Crotonoyl-ACP leads to Butyryl-ACP (modified by CG3523 (FASN1))
- Butyryl-ACP leads to Palmitoyl-ACP
- Butyryl-ACP leads to Malonyl-CoA (dashed line)
- Palmitoyl-ACP leads to Palmitate (modified by CG3523 (FASN1))
- Palmitate leads to 3-ketoacyl-CoA (modified by yip2)
- 3-ketoacyl-CoA leads to 3-L-Hydroxyacyl-CoA (modified by HADHSC)
- 3-L-Hydroxyacyl-CoA leads to trans-delta2-enoyl-CoA (modified by (ECHDC2, CG6543 (Echs1), CG6984, ECHDC1, CG9577))
- trans-delta2-enoyl-CoA leads to Acyl-CoA (n+2) (modified by (PECR, CG16935, DECR1))
- Acyl-CoA (n+2) leads to Long-Chain fatty acid (modified by SCD)
- Long-Chain fatty acid leads to Fatty acyl CoA (modified by (ACSL4, AcCoAS, ACSL6, ACSL5, CG3961, l(2)44DEa (Acsl)))
- Fatty acyl CoA leads to [Triacylglyceride Synthesis MAPP] (dashed line)
- Malonyl-CoA leads to Malonyl-ACP (modified by CG3523 (FASN1))
- Malonyl-ACP leads to Acetoacetyl-ACP (modified by CG3523 (FASN1))

Genes and proteins (13): yip2, AcCoAS, FASN1, scd, Echs1, CG16935, CG6984, PCB, ATPCL, ACC, CG3961, Acsl, CG9577

Metabolites: Butyryl-ACP (CHEBI:3247), Malonyl-CoA (HMDB0001175), 3-ketoacyl-CoA (CHEBI:57347), beta-hydroxybutyryl (PubChem-compound 644065), Pyruvate (Chemspider 96901), Long-Chain fatty acid (CHEBI:15904), 3-L-Hydroxyacyl-CoA, Acetyl-CoA (Chemspider 392413), trans-delta2-enoyl-CoA, Palmitate (Chemspider 440215), Acetoacetyl-ACP (CHEBI:2393), Malonyl-ACP (KEGG Compound C01209), Oxaloacetate (Chemspider 2509917), Citrate (Chemspider 29081), Crotonoyl-ACP, Fatty acyl CoA (CHEBI:37554), Acyl-CoA (n+2) (CHEBI:37554), Acetyl-ACP (KEGG Compound C03939)

Linked pathways: Triacylglyceride Synthesis MAPP
Diagram labels: TCA Cycle; 6 iterations; less than 6 iterations
Literature for components:
- Acetyl-ACP: PMID 3291856
References:
- Keith AD (1967) Fatty acid metabolism in Drosophila melanogaster: interaction between dietary fatty acids and de novo synthesis. Comp Biochem Physiol. PMID 6051659
- de Renobales M et al. (1984) Biosynthesis of medium chain fatty acids in Drosophila melanogaster. Arch Biochem Biophys. PMID 6421238
- Lowe PN et al. (1988) Purification and characterization of [acyl-carrier-protein] acetyltransferase from Escherichia coli. Biochem J. PMID 3291856
- Parvy JP et al. (2012) Drosophila melanogaster Acetyl-CoA-carboxylase sustains a fatty acid-dependent remote signal to waterproof the respiratory system. PLoS Genet. PMID 22956916